Pathway figure: Correction: Sequential analysis of myocardial gene expression with phenotypic change: Use of cross-platform concordance to strengthen biologic relevance
Paper: Correction: Sequential analysis of myocardial gene expression with phenotypic change: Use of cross-platform concordance to strengthen biologic relevance. Lee S. Toni, et al. PLoS One. 2019;14(10):e0224389. PMC6804972, F3
Automatic matches of the figure's words to Homo sapiens gene names (unchecked): E2F1, CKM, APOA1, CCN2, ATP2A2, HEY2, VDR, KCNJ2, CASQ2, RCAN1, ACE2, KCNJ5, NPPB, SLC9A1, NPR3, FOXM1, MYL3, BCL6, THBS4, ALDH2

Caption: Colors indicate predicted effect of transcript on biological function or disease in center of circular diagram. (A) Failure of heart. (B) Dysfunction of heart. (C) Cell death of heart. (D) Fibrosis of heart.
